Foxf2 (MGI:MGI:1347479)
GO-CAM causal activity model. Organism: Mus musculus.

Annotated activities:
- Foxf2 has DNA binding [direct assay: PMID 9676429]
- Foxf2 has DNA-binding transcription factor activity [direct assay: PMID 9676429]
- Foxf2 acts causally upstream of or within embryonic digestive tract development (results in development of colon) [genetic interaction: PMID 16439479]
- Foxf2 acts causally upstream of or within extracellular matrix organization (occurs in gut) [genetic interaction: PMID 16439479]
- Foxf2 acts causally upstream of or within negative regulation of DNA-templated transcription [direct assay: PMID 9676429]
- Foxf2 acts causally upstream of or within establishment of planar polarity of embryonic epithelium (occurs in colon epithelium) [genetic interaction: PMID 16439479]
- Foxf2 acts causally upstream of or within positive regulation of transcription by RNA polymerase II [sequence orthology: PMID 8626802]
Other statements:
- Foxf2 (located in nucleus) [direct assay: PMID 17261592]